Caption: Stage-based metabolic profiling of O. dentatum. KEGG module M00027 (GABA (gamma-Aminobutyrate) shunt) from the pathway Alanine, Aspartate and glutamate Metabolism is shown with a plot displaying stage specific expression. This module was found to be significantly abundant in males, females and the L4 stage in O. dentatum.
Paper: Nematode.net update 2011: addition of data sets and tools featuring next-generation sequencing data. John Martin, et al. Nucleic Acids Res. 2012 Jan;40(Database issue):D720-D728. PMC3245159, F5
Pathway figure: Stage-based metabolic profiling of O
